Ecm1: innate immunity interactions
Curated in InnateDB. Organism: Mus musculus.

- Gata3 interacts with Ecm1 (transcriptional regulation). chromatin immunoprecipitation assay, T cell, PMID 21217760
- Il2rb interacts with Ecm1 (physical association). anti bait coimmunoprecipitation, epithelial cell, embryonic kidney cell line, PMID 21217760; anti tag coimmunoprecipitation, PMID 21217760